Text mining of the figure suggests these Homo sapiens genes: LYPLA2, ALDH1A3, ALDH3A1, ALDH3A2, PLD2, ALDH1B1, LIPG, PNLIPRP2, LIPE, LIPA, LIPC, AGK, DGKI, PEMT, CHAT, CHKA, CHKB, UGT1A6, UGT1A1, OGDH, UGT2B15, UGT1A, SDHA, CS, DLD, HMOX1, BLVRA, GPT, GPT2, GLS, NOS3, NAGS, GCLM, ALDH4A1, OPLAH, ALDH16A1, GSR, CRAT

Caption: The network of compound-reaction-enzyme-gene. (A) Glycerophospholipid metabolism pathway; (B) TCA cycle; (C) Porphyrin metabolism; (D) Uric acid cycle and amino acid metabolism. Red hexagons indicate compounds, grey diamonds indicate reactions, green squares indicate enzymes, and blue circles indicate genes. The darker shapes represent the BPH characteristic metabolites (dark red) and BPH-related targets (dark blue)
Paper: Unveiling therapeutic targets and preventive components for kidney insufficiency and blood stasis-type BPH: bridging metabolomics, network pharmacology and reverse screening. Xiangpeng Kong, et al. Front Pharmacol. 2025;16(NA). PMC12230579, F7
Pathway figure: Network of compound-reaction-enzyme-gene
